coprogen in Faecalibacterium prausnitzii
Subsystem of OptFlux repository model iFap484, a genome-scale metabolic model of Faecalibacterium prausnitzii. It holds 6 reactions and 9 genes.

1. Coprogen transport via ton system (extracellular) (CPGNtonex)
   H+ [extraorganism] + coprogen_C35H52N6O13Fe [boundary] -> H+ [cytosol] + coprogen_C35H52N6O13Fe [extraorganism]
   Genes: FAEPRAA2165_01461 and FAEPRAA2165_02911 and FAEPRAA2165_03107 and FAEPRAA2165_01462 and FAEPRAA2165_01463 and FAEPRAA2165_02910 and FAEPRAA2165_03110 and FAEPRAA2165_01464 and FAEPRAA2165_03108

2. coprogen transport via ABC system (periplasm) (CPGNabcpp)
   ATP_C10H16N5O13P3 [cytosol] + H2O_H2O [cytosol] + coprogen_C35H52N6O13Fe [extraorganism] -> ADP_C10H15N5O10P2 [cytosol] + H+ [cytosol] + Phosphate_H3O4P [cytosol] + coprogen_C35H52N6O13Fe [cytosol]
   Genes: FAEPRAA2165_01461 and FAEPRAA2165_02911 and FAEPRAA2165_03107 and FAEPRAA2165_01462 and FAEPRAA2165_01463 and FAEPRAA2165_02910 and FAEPRAA2165_03110 and FAEPRAA2165_01464 and FAEPRAA2165_03108

3. coprogen(Fe(III)) reductase (CPGNR1)
   Flavin adenine dinucleotide reduced_C27H35N9O15P2 + 2 coprogen_C35H52N6O13Fe -> 2 H+ + Flavin adenine dinucleotide oxidized_C27H33N9O15P2 + 2 Fe2+_Fe + 2 coprogen unloaded (no Fe(III))_C35H52N6O13  (cytosol)
   Genes: FAEPRAA2165_01461 and FAEPRAA2165_02911 and FAEPRAA2165_03107 and FAEPRAA2165_01462 and FAEPRAA2165_01463 and FAEPRAA2165_02910 and FAEPRAA2165_03110 and FAEPRAA2165_01464 and FAEPRAA2165_03108

4. coprogen unloaded secretion (CPGNUtpp)
   H+ [extraorganism] + coprogen unloaded (no Fe(III))_C35H52N6O13 [cytosol] -> H+ [cytosol] + coprogen unloaded (no Fe(III))_C35H52N6O13 [extraorganism]
   Genes: FAEPRAA2165_01461 and FAEPRAA2165_02911 and FAEPRAA2165_03107 and FAEPRAA2165_01462 and FAEPRAA2165_01463 and FAEPRAA2165_02910 and FAEPRAA2165_03110 and FAEPRAA2165_01464 and FAEPRAA2165_03108

5. coprogen(Fe(III)) reductase (CPGNR2)
   Reduced FMN_C17H21N4O9P + 2 coprogen_C35H52N6O13Fe -> 2 H+ + FMN_C17H21N4O9P + 2 Fe2+_Fe + 2 coprogen unloaded (no Fe(III))_C35H52N6O13  (cytosol)
   Genes: FAEPRAA2165_01461 and FAEPRAA2165_02911 and FAEPRAA2165_03107 and FAEPRAA2165_01462 and FAEPRAA2165_01463 and FAEPRAA2165_02910 and FAEPRAA2165_03110 and FAEPRAA2165_01464 and FAEPRAA2165_03108

6. coprogen(Fe(III)) reductase (CPGNR3)
   Reduced riboflavin_C17H22N4O6 + 2 coprogen_C35H52N6O13Fe -> 2 H+ + Riboflavin_C17H20N4O6 + 2 Fe2+_Fe + 2 coprogen unloaded (no Fe(III))_C35H52N6O13  (cytosol)
   Genes: FAEPRAA2165_01461 and FAEPRAA2165_02911 and FAEPRAA2165_03107 and FAEPRAA2165_01462 and FAEPRAA2165_01463 and FAEPRAA2165_02910 and FAEPRAA2165_03110 and FAEPRAA2165_01464 and FAEPRAA2165_03108

Genes: FAEPRAA2165_01461, FAEPRAA2165_02911, FAEPRAA2165_03107, FAEPRAA2165_01462, FAEPRAA2165_01463, FAEPRAA2165_02910, FAEPRAA2165_03110, FAEPRAA2165_01464, FAEPRAA2165_03108